EC 3.1.3.110: 4'-phosphopantetheine phosphatase

Reaction catalysed:
- (R)-4'-phosphopantetheine + H2O = (R)-pantetheine + phosphate
Comments:
- The enzyme has been characterized from mammals and from the bacterium Streptantibioticus cattleyicolor.
- In mammals it hydrolyzes excess 4'-phosphopantetheine to prevent cell damage.
- In S. cattleyicolor it participates in the biosynthesis of the beta-lactam antibiotic thienamycin.
Class: Hydrolases (EC 3.-.-.-) > Acting on ester bonds (EC 3.1.-.-) > Phosphoric monoester hydrolases (EC 3.1.3.-)
Rhea reactions: (R)-4'-phosphopantetheine + H2O = (R)-pantetheine + phosphate (RHEA:68328)
